# tRNase Z
EC 3.1.26.11
Class: Hydrolases > Acting on ester bonds > Endoribonucleases producing 5'-phosphomonoesters
Also called: 3 tRNase; tRNA 3 endonuclease; RNase Z; 3' tRNase

Reaction:
- endonucleolytic cleavage of RNA, removing extra 3' nucleotides from tRNA precursor, generating 3' termini of tRNAs. A 3'-hydroxy group is left at the tRNA terminus and a 5'-phosphoryl group is left at the trailer molecule

Comment:
- No cofactor requirements. An homologous enzyme to that found in Arabidopsis thaliana has been found in Methanococcus janaschii.

Orthologs:
- ribonuclease Z (rnz, K00784): human ELAC1, ELAC2; budding yeast TRZ1; Arabidopsis TRZ3, TRZ1, CPZ, TRZ4; E. coli rbn

History:
- EC 3.1.26.11 created 2002

References:
- Schiffer S et al. Assigning a function to a conserved group of proteins: the tRNA 3'-processing enzymes. EMBO J 21:2769-77 (2002) PMID:12032089
- Mayer M et al. tRNA 3' processing in plants: nuclear and mitochondrial activities differ. Biochemistry 39:2096-105 (2000) PMID:10684660
- Schiffer S et al. The plant tRNA 3' processing enzyme has a broad substrate spectrum. Biochemistry 40:8264-72 (2001) PMID:11444972
- Kunzmann A et al. 5' end maturation and RNA editing have to precede tRNA 3' processing in plant mitochondria. Proc Natl Acad Sci U S A 95:108-13 (1998) PMID:9419337
- Morl M and Marchfelder A. The final cut. The importance of tRNA 3'-processing. EMBO Rep 2:17-20 (2001) PMID:11252717
- Minagawa A et al. A novel endonucleolytic mechanism to generate the CCA 3' termini of tRNA molecules in Thermotoga maritima. J Biol Chem 279:15688-97 (2004) PMID:14749326
- Takaku H et al. A candidate prostate cancer susceptibility gene encodes tRNA 3' processing endoribonuclease. Nucleic Acids Res 31:2272-8 (2003) PMID:12711671
